iECSE_1348: Cofactor and Prosthetic Group Biosynthesis (part 1 of 2)
Organism: Escherichia coli SE11
228 reactions and 180 genes.

- Apoprotein + CoA -> Acyl carrier protein + H+ + Adenosine 3',5'-bisphosphate in the cytosol. Acyl-carrier protein synthase (EC 2.7.8.7), encoded by ECSE_3743 or ECSE_2851. MetaNetX MNXR95403.
- Chorismate + L-Glutamine -> 4-amino-4-deoxychorismate + L-Glutamate in the cytosol. 4-amino-4-deoxychorismate synthase (EC 2.6.1.85), encoded by ECSE_3622 and ECSE_1986. Rhea 11672, 11675; KEGG R01716; MetaNetX MNXR95440.
- 4-amino-4-deoxychorismate -> 4-Aminobenzoate + H+ + Pyruvate in the cytosol. 4-aminobenzoate synthase (EC 4.1.3.38), encoded by ECSE_1160. Rhea 16201, 16203; KEGG R05553; MetaNetX MNXR95436.
- 4-Aminobenzoate + 6-hydroxymethyl-dihydropterin pyrophosphate -> Dihydropteroate + Diphosphate in the cytosol. Dihydropteroate synthase (EC 2.5.1.15), encoded by ECSE_3461. Rhea 19950, 19949; KEGG R03067; MetaNetX MNXR140085.
- ATP + Dihydropteroate + L-Glutamate -> ADP + 7,8-Dihydrofolate + H+ + Phosphate in the cytosol. Dihydrofolate synthase (EC 6.3.2.12, 6.3.2.17), encoded by ECSE_2624. Rhea 23585, 23587; KEGG R02237; MetaNetX MNXR140043.
- 7,8-Dihydrofolate + H+ + NADPH <-> NADP+ + 5,6,7,8-Tetrahydrofolate in the cytosol. Dihydrofolate reductase (EC 1.5.1.3), encoded by ECSE_1727 or ECSE_0049. Rhea 15010, 15009; KEGG R00939; MetaNetX MNXR97401.
- Glyceraldehyde 3-phosphate + H+ + Pyruvate -> CO2 + 1-deoxy-D-xylulose 5-phosphate in the cytosol. 1-deoxy-D-xylulose 5-phosphate synthase (EC 2.2.1.7), encoded by ECSE_0442. Rhea 12605, 12607; KEGG R05636; MetaNetX MNXR97831.
- 1-deoxy-D-xylulose 5-phosphate + H+ + NADPH -> 2-C-methyl-D-erythritol 4-phosphate + NADP+ in the cytosol. 1-deoxy-D-xylulose reductoisomerase (EC 1.1.1.267), encoded by ECSE_0172. Rhea 13720, 13717; KEGG R05688; MetaNetX MNXR97830.
- 2-C-methyl-D-erythritol 4-phosphate + CTP + H+ -> 4-(cytidine 5'-diphospho)-2-C-methyl-D-erythritol + Diphosphate in the cytosol. 2-C-methyl-D-erythritol 4-phosphate cytidylyltransferase (EC 2.7.7.60), encoded by ECSE_2999. Rhea 13430, 13429; KEGG R05633; MetaNetX MNXR96807.
- 4-(cytidine 5'-diphospho)-2-C-methyl-D-erythritol + ATP -> 2-phospho-4-(cytidine 5'-diphospho)-2-C-methyl-D-erythritol + ADP + H+ in the cytosol. 4-(cytidine 5'-diphospho)-2-C-methyl-D-erythritol kinase (EC 2.7.1.148), encoded by ECSE_1258. Rhea 18437, 18440; KEGG R05634; MetaNetX MNXR96558.
- 2-phospho-4-(cytidine 5'-diphospho)-2-C-methyl-D-erythritol -> 2-C-methyl-D-erythritol 2,4-cyclodiphosphate + CMP in the cytosol. 2-C-methyl-D-erythritol 2,4-cyclodiphosphate synthase (EC 4.6.1.12), encoded by ECSE_2998. Rhea 23864, 23867; KEGG R05637; MetaNetX MNXR101424.
- 2-C-methyl-D-erythritol 2,4-cyclodiphosphate + 2 Flavodoxin reduced + H+ -> 2 Flavodoxin semi oxidized + 1-hydroxy-2-methyl-2-(E)-butenyl 4-diphosphate + H2O in the cytosol. 2C-methyl-D-erythritol 2,4 cyclodiphosphate dehydratase, encoded by (ECSE_3158 and ECSE_2801) or (ECSE_0746 and ECSE_2801). MetaNetX MNXR101450.
- 1-hydroxy-2-methyl-2-(E)-butenyl 4-diphosphate + H+ + NADH -> H2O + Isopentenyl diphosphate + NAD+ in the cytosol. 1-hydroxy-2-methyl-2-(E)-butenyl 4-diphosphate reductase (ipdp) (EC 1.17.1.2), encoded by ECSE_0027. MetaNetX MNXR100874.
- Geranyl diphosphate + Isopentenyl diphosphate -> Farnesyl diphosphate + Diphosphate in the cytosol. Geranyltranstransferase (EC 2.5.1.10), encoded by ECSE_0443. Rhea 19361, 19364; KEGG R02003; MetaNetX MNXR99634.
- Farnesyl diphosphate + H2O + Protoheme -> Heme O + Diphosphate in the cytosol. Heme O synthase (EC 2.5.1.-), encoded by ECSE_0453. Rhea 28073, 28070; KEGG R07411; MetaNetX MNXR100596.
- Farnesyl diphosphate + 5 Isopentenyl diphosphate -> All-trans-Octaprenyl diphosphate + 5 Diphosphate in the cytosol. Octaprenyl pyrophosphate synthase (EC 2.5.1.90), encoded by ECSE_3471. Rhea 27801, 27799; KEGG R09248; MetaNetX MNXR102153.
- 1,4-Dihydroxy-2-naphthoate + H+ + All-trans-Octaprenyl diphosphate -> 2-Demethylmenaquinol 8 + CO2 + Diphosphate in the cytosol. 1,4-dihydroxy-2-naphthoate octaprenyltransferase (EC 2.5.1.74), encoded by ECSE_4219. Rhea 30101, 30100; MetaNetX MNXR97408.
- 2-Demethylmenaquinol 8 + S-Adenosyl-L-methionine -> S-Adenosyl-L-homocysteine + H+ + Menaquinol 8 in the cytosol. S-adenosylmethione:2-demthylmenaquinole methyltransferase (menaquinone 8) (EC 2.1.1.163), encoded by ECSE_4121. Rhea 30064, 30063; MetaNetX MNXR95819.
- 4-Hydroxybenzoate + All-trans-Octaprenyl diphosphate -> 3-Octaprenyl-4-hydroxybenzoate + Diphosphate in the cytosol. Hydroxybenzoate octaprenyltransferase (EC 2.5.1.39), encoded by ECSE_4332. Rhea 27783, 27785; KEGG R05615; MetaNetX MNXR100566.
- 3-Octaprenyl-4-hydroxybenzoate + H+ -> 2-Octaprenylphenol + CO2 in the cytosol. Octaprenyl-hydroxybenzoate decarboxylase (EC 4.1.1.98), encoded by ECSE_4129 and ECSE_2620. Rhea 27778, 27780; KEGG R04986; MetaNetX MNXR102201.
- 2-Octaprenylphenol + 0.5 O2 -> 2-Octaprenyl-6-hydroxyphenol in the cytosol. 2-Octaprenylphenol hydroxylase, encoded by ECSE_4123. MetaNetX MNXR102203.
- 2-Octaprenyl-6-hydroxyphenol + S-Adenosyl-L-methionine -> 2-Octaprenyl-6-methoxyphenol + S-Adenosyl-L-homocysteine + H+ in the cytosol. 2-octaprenyl-6-hydroxyphenol methylase (EC 2.1.1.222), encoded by ECSE_2493. Rhea 27772, 27773; KEGG R04988; MetaNetX MNXR102170.
- 2-Octaprenyl-6-methoxyphenol + 0.5 O2 -> 2-Octaprenyl-6-methoxy-1,4-benzoquinol in the cytosol. 2-octaprenyl-6-methoxyphenol hydroxylase, encoded by ECSE_3170. MetaNetX MNXR138671.
- 2-Octaprenyl-6-methoxy-1,4-benzoquinol + S-Adenosyl-L-methionine -> 2-Octaprenyl-3-methyl-6-methoxy- 1,4-benzoquinol + S-Adenosyl-L-homocysteine + H+ in the cytosol. 2-Octaprenyl-6-methoxy-benzoquinol methylase (EC 2.1.1.201), encoded by ECSE_4121. Rhea 27774, 27777; MetaNetX MNXR115030.
- 2-Octaprenyl-3-methyl-6-methoxy- 1,4-benzoquinol + 0.5 O2 -> 2-Octaprenyl-3-methyl-5-hydroxy-6-methoxy-1,4-benzoquinol in the cytosol. 2-Octaprenyl-3-methyl-6-methoxy-1,4-benzoquinol hydroxylase, encoded by ECSE_0733. MetaNetX MNXR138669.
- 2-Octaprenyl-3-methyl-5-hydroxy-6-methoxy-1,4-benzoquinol + S-Adenosyl-L-methionine -> S-Adenosyl-L-homocysteine + H+ + Ubiquinol-8 in the cytosol. 3-Dimethylubiquinonol 3-methyltransferase (EC 2.1.1.64), encoded by ECSE_2493. Rhea 28682, 28680; MetaNetX MNXR97527.
- 2-Octaprenyl-3-methyl-6-methoxy- 1,4-benzoquinol + 2 ATP + 3 H2O + NAD+ -> 2-Octaprenyl-3-methyl-5-hydroxy-6-methoxy-1,4-benzoquinol + 2 ADP + 3 H+ + NADH + 2 Phosphate in the cytosol. 2-Octaprenyl-3-methyl-6-methoxy-1,4-benzoquinol hydroxylase (anaerobic), no gene assigned. MetaNetX MNXR138670.
- 2-Octaprenyl-6-methoxyphenol + 2 ATP + 3 H2O + NAD+ -> 2-Octaprenyl-6-methoxy-1,4-benzoquinol + 2 ADP + 3 H+ + NADH + 2 Phosphate in the cytosol. 2-octaprenyl-6-methoxyphenol hydroxylase (anaerobic), no gene assigned. MetaNetX MNXR138672.
- 2-Octaprenylphenol + 2 ATP + 3 H2O + NAD+ -> 2-Octaprenyl-6-hydroxyphenol + 2 ADP + 3 H+ + NADH + 2 Phosphate in the cytosol. 2-Octaprenylphenol hydroxylase (anaerobic), no gene assigned. MetaNetX MNXR102204.
- Farnesyl diphosphate + 8 Isopentenyl diphosphate -> 8 Diphosphate + Undecaprenyl diphosphate in the cytosol. Undecaprenyl diphosphate synthase (EC 2.5.1.31), encoded by ECSE_0173. MetaNetX MNXR105043.
- Isopentenyl diphosphate <-> Dimethylallyl diphosphate in the cytosol. Isopentenyl-diphosphate D-isomerase (EC 5.3.3.2), encoded by ECSE_3152. Rhea 23286, 23287; KEGG R01123; MetaNetX MNXR100796.
- Dimethylallyl diphosphate + Isopentenyl diphosphate -> Geranyl diphosphate + Diphosphate in the cytosol. Dimethylallyltranstransferase (EC 2.5.1.1), encoded by ECSE_0443. Rhea 22410, 22409; KEGG R01658; MetaNetX MNXR97512.
- 1-hydroxy-2-methyl-2-(E)-butenyl 4-diphosphate + H+ + NADH -> Dimethylallyl diphosphate + H2O + NAD+ in the cytosol. 1-hydroxy-2-methyl-2-(E)-butenyl 4-diphosphate reductase (dmpp) (EC 1.17.1.2), encoded by ECSE_0027. MetaNetX MNXR97524.
- 2-C-methyl-D-erythritol 2,4-cyclodiphosphate + NADH -> 1-hydroxy-2-methyl-2-(E)-butenyl 4-diphosphate + H2O + NAD+ in the cytosol. 2C-methyl-D-erythritol 2,4 cyclodiphosphate dehydratase, encoded by ECSE_2801. MetaNetX MNXR101448.
- 1-deoxy-D-xylulose 5-phosphate + NAD+ + O-Phospho-4-hydroxy-L-threonine -> CO2 + 2 H2O + H+ + NADH + Pyridoxine 5'-phosphate + Phosphate in the cytosol. Pyridoxine 5'-phosphate synthase, encoded by ECSE_0053 and ECSE_2852. MetaNetX MNXR102439.
- NAD+ + Pyridoxine 5'-phosphate -> H+ + NADH + Pyridoxal 5'-phosphate in the cytosol. Pyridoxine 5'-phosphate oxidase (anaerboic, no gene assigned. MetaNetX MNXR102437.
- D-Alanine + Pyridoxal 5'-phosphate -> Pyridoxamine 5'-phosphate + Pyruvate in the cytosol. D-alanine transaminase, encoded by ECSE_2838 or ECSE_0928. Rhea 28565, 28562; KEGG R01147; MetaNetX MNXR95697.
- H2O + Pyridoxamine 5'-phosphate -> Phosphate + Pyridoxamine in the cytosol. Hypothetical enyme (EC 3.1.3.74), no gene assigned. Rhea 25135, 25138; KEGG R02494; MetaNetX MNXR100763.
- ATP + Pyridoxamine -> ADP + H+ + Pyridoxamine 5'-phosphate in the cytosol. Pyridoxamine kinase (EC 2.7.1.35), encoded by ECSE_2709. Rhea 25104, 25106; KEGG R02493; MetaNetX MNXR103357.
- H2O + O2 + Pyridoxamine 5'-phosphate -> Hydrogen peroxide + Ammonium + Pyridoxal 5'-phosphate in the cytosol. Pyridoxamine 5'-phosphate oxidase (EC 1.4.3.5), encoded by ECSE_1761. Rhea 15818, 15819; KEGG R00277; MetaNetX MNXR103355.
- L-Alanine + Pyridoxal 5'-phosphate -> Pyridoxamine 5'-phosphate + Pyruvate in the cytosol. Alanine transaminase, encoded by ECSE_0928 or ECSE_2838. Rhea 30025, 30026; MetaNetX MNXR95699.
- H2O + Pyridoxal 5'-phosphate -> Phosphate + Pyridoxal in the cytosol. Pyridoxal 5-phosphate phosphatase (EC 3.1.3.74), encoded by ECSE_0472 or ECSE_4114 or ECSE_0819. Rhea 20536, 20535; KEGG R00173; MetaNetX MNXR103368.
- ATP + Pyridoxal -> ADP + H+ + Pyridoxal 5'-phosphate in the cytosol. Pyridoxal kinase (EC 2.7.1.35), encoded by ECSE_1759 or ECSE_2709. Rhea 10225, 10227; KEGG R00174; MetaNetX MNXR103361.
- O2 + Pyridoxine 5'-phosphate -> Hydrogen peroxide + Pyridoxal 5'-phosphate in the cytosol. Pyridoxine 5'-phosphate oxidase (EC 1.4.3.5), encoded by ECSE_1761. Rhea 15151, 15149; KEGG R00278; MetaNetX MNXR102438.
- H2O + Pyridoxine 5'-phosphate -> Phosphate + Pyridoxine in the cytosol. Pyridoxine 5-phosphate phosphatase (EC 3.1.3.74), encoded by ECSE_0819. Rhea 25114, 25113; KEGG R01911; MetaNetX MNXR102440.
- ATP + Pyridoxine -> ADP + H+ + Pyridoxine 5'-phosphate in the cytosol. Pyridoxine kinase (EC 2.7.1.35), encoded by ECSE_2709. Rhea 25111, 25110; KEGG R01909; MetaNetX MNXR103362.
- ATP + Dehydroglycine + 1-deoxy-D-xylulose 5-phosphate + H+ + IscS with bound sulfur + NADPH -> 4-Methyl-5-(2-phosphoethyl)-thiazole + AMP + CO2 + 2 H2O + IscS sulfur acceptor protein + NADP+ + Diphosphate in the cytosol. Thiazole phosphate synthesis, encoded by ECSE_2816 and ECSE_4280 and ECSE_4277 and ECSE_0445 and ECSE_4279. MetaNetX MNXR104861.
- 2-Methyl-4-amino-5-hydroxymethylpyrimidine diphosphate + 4-Methyl-5-(2-phosphoethyl)-thiazole + H+ -> Diphosphate + Thiamin monophosphate in the cytosol. Thiamine-phosphate diphosphorylase (EC 2.5.1.3), encoded by ECSE_4281. Rhea 22328, 22329; KEGG R03223; MetaNetX MNXR104908.
- ATP + Thiamin monophosphate -> ADP + Thiamine diphosphate in the cytosol. Thiamine-phosphate kinase (EC 2.7.4.16), encoded by ECSE_0439. Rhea 15913, 15916; KEGG R00617; MetaNetX MNXR104907.
- H2O + Thiamine diphosphate -> H+ + Phosphate + Thiamin monophosphate in the cytosol. Thiamin pyrophosphatase (EC 3.6.1.-, 3.6.1.15), encoded by ECSE_1200. Rhea 27998, 28000; KEGG R00615; MetaNetX MNXR104756.
- ADP + H+ + Thiamine diphosphate -> Adenosine thiamine triphosphate + Phosphate in the cytosol. ThDP adenylyl transferase (EC 2.7.7), no gene assigned. Rhea 35246, 35244; MetaNetX MNXR105006.
- L-Cysteine + IscS sulfur acceptor protein -> L-Alanine + IscS with bound sulfur in the cytosol. ISC Cysteine desulfuration, encoded by ECSE_2816. MetaNetX MNXR100790.
- L-Alanine + Pimeloyl-[acyl-carrier protein] -> 8-Amino-7-oxononanoate + Acyl carrier protein + CO2 in the cytosol. 8-amino-7-oxononanoate synthase (EC 2.3.1.47), encoded by ECSE_0829. KEGG R10124; MetaNetX MNXR95855.
- 8-Amino-7-oxononanoate + S-Adenosyl-L-methionine <-> S-Adenosyl-4-methylthio-2-oxobutanoate + 7,8-Diaminononanoate in the cytosol. Adenosylmethionine-8-amino-7-oxononanoate transaminase (EC 2.6.1.62), encoded by ECSE_0827. Rhea 16863, 16861; KEGG R03231; MetaNetX MNXR95806.
- ATP + CO2 + 7,8-Diaminononanoate -> ADP + Dethiobiotin + 3 H+ + Phosphate in the cytosol. Dethiobiotin synthase (EC 6.3.3.3), encoded by ECSE_0831. Rhea 15807, 15808; KEGG R03182; MetaNetX MNXR97180.
- [2Fe-2S] iron-sulfur cluster + S-Adenosyl-L-methionine + Dethiobiotin -> [2Fe-1S] desulfurated iron-sulfur cluster + Biotin + 5'-Deoxyadenosine + H+ + L-Methionine in the cytosol. Biotin synthase, encoded by ECSE_0828. MetaNetX MNXR96344.
- [2Fe-1S] desulfurated iron-sulfur cluster + IscS with bound sulfur + IscU scaffold protein -> 4 H+ + IscS sulfur acceptor protein + IscU with bound [2Fe-2S] cluster in the cytosol. ISC [2Fe-2S] regeneration, encoded by ECSE_2816 and ECSE_2815. MetaNetX MNXR100766.
- FADH2 + 2 Fe2+ + 2 IscS with bound sulfur + IscU with bound [2Fe-2S] cluster -> FAD + 6 H+ + 2 IscS sulfur acceptor protein + IscU with two bound [2Fe-2S] clusters in the cytosol. ISC [2Fe-2S] Synthesis II, encoded by ECSE_4088 and ECSE_2816 and ECSE_2815. MetaNetX MNXR100768.
- FADH2 + 2 H+ + IscU with two bound [2Fe-2S] clusters -> FAD + IscU with bound [4Fe-4S] cluster in the cytosol. ISC [4Fe-4S] Reduction, encoded by ECSE_2815. MetaNetX MNXR100770.
- 4 H+ + IscU with bound [4Fe-4S] cluster -> [4Fe-4S] iron-sulfur cluster + IscU scaffold protein in the cytosol. ISC [4Fe-4S] Transfer, encoded by ECSE_2814 and ECSE_2815. MetaNetX MNXR100771.
- 2 [4Fe-4S] iron-sulfur cluster + Hydrogen peroxide + 2 H+ -> 2 [3Fe-4S] damaged iron-sulfur cluster + 2 Iron (Fe3+) + 2 H2O in the cytosol. Iron-sulfur cluster damage (peroxide, spontaneous), spontaneous (no gene). MetaNetX MNXR99585.
- [3Fe-4S] damaged iron-sulfur cluster + Fe2+ -> [4Fe-4S] iron-sulfur cluster in the cytosol. Iron-sulfur cluster repair, encoded by ECSE_4515. MetaNetX MNXR99587.
- 2 [4Fe-4S] iron-sulfur cluster + 2 H+ + 2 Nitric oxide -> 2 [3Fe-4S] damaged iron-sulfur cluster + 2 Iron (Fe3+) + H2O + Nitrous oxide in the cytosol. Iron-sulfur cluster damage (nitrous oxide, spontaneous), spontaneous (no gene). MetaNetX MNXR99586.
- FADH2 + 2 Iron (Fe3+) -> FAD + 2 Fe2+ + 2 H+ in the cytosol. Fe(III) reduction, encoded by ECSE_4130. Rhea 30155, 30157; MetaNetX MNXR99524.
- Fe2+ + Protoporphyrin -> 2 H+ + Protoheme in the cytosol. Ferrochelatase (EC 4.99.1.1), encoded by ECSE_0500. Rhea 22585, 22586; KEGG R00310; MetaNetX MNXR99471.
- FADH2 + 2 Fe2+ + 2 IscS with bound sulfur + IscU scaffold protein -> FAD + 6 H+ + 2 IscS sulfur acceptor protein + IscU with bound [2Fe-2S] cluster in the cytosol. ISC [2Fe-2S] Synthesis, encoded by ECSE_4088 and ECSE_2816 and ECSE_2815. MetaNetX MNXR100767.
- 4 H+ + IscU with bound [2Fe-2S] cluster -> [2Fe-2S] iron-sulfur cluster + IscU scaffold protein in the cytosol. ISC [2Fe-2S] Transfer, encoded by ECSE_2814 and ECSE_2815. MetaNetX MNXR100769.
- ATP + FADH2 + 2 Fe2+ + H2O + SufBCD scaffold complex + 2 SufSE with bound sulfur -> ADP + FAD + 7 H+ + Phosphate + SufBCD with bound [2Fe-2S] cluster + 2 SufSE sulfur acceptor complex in the cytosol. SUF [2Fe-2S] Synthesis, encoded by ECSE_4088 and ECSE_1806 and ECSE_1805 and ECSE_1804 and ECSE_1802 and ECSE_1803. MetaNetX MNXR104150.
- ATP + FADH2 + 2 Fe2+ + H2O + SufBCD with bound [2Fe-2S] cluster + 2 SufSE with bound sulfur -> ADP + FAD + 7 H+ + Phosphate + SufBCD with two bound [2Fe-2S] clusters + 2 SufSE sulfur acceptor complex in the cytosol. SUF [2Fe-2S] Synthesis II, encoded by ECSE_4088 and ECSE_1806 and ECSE_1805 and ECSE_1804 and ECSE_1802 and ECSE_1803. MetaNetX MNXR104151.
- FADH2 + 2 H+ + SufBCD with two bound [2Fe-2S] clusters -> FAD + SufBCD with bound [4Fe-4S] cluster in the cytosol. SUF [4Fe-4S] Reduction, encoded by ECSE_1806 and ECSE_1805 and ECSE_1804. MetaNetX MNXR104171.
- 4 H+ + SufBCD with bound [4Fe-4S] cluster -> [4Fe-4S] iron-sulfur cluster + SufBCD scaffold complex in the cytosol. SUF [4Fe-4S] Transfer, encoded by ECSE_1807 and ECSE_1806 and ECSE_1805 and ECSE_1804. MetaNetX MNXR104172.
- [4Fe-4S] iron-sulfur cluster + 2 S-Adenosyl-L-methionine + H+ + NAD+ + Octanoate (protein bound) -> [2Fe-2S] iron-sulfur cluster + 2 5'-Deoxyadenosine + 2 Fe2+ + Lipoate (protein bound) + 2 L-Methionine + NADH in the cytosol. Lipoate synthase, encoded by ECSE_0695. MetaNetX MNXR101090.
- 5'-Deoxyadenosine + H2O -> 5'-deoxyribose + Adenine in the cytosol. 5'-deoxyadenosine nuclosidase, encoded by ECSE_0160. Rhea 29862, 29860; MetaNetX MNXR95069.
- Fe2+ + Sirohydrochlorin -> 3 H+ + Siroheme in the cytosol. Sirohydrochlorin ferrochelatase (EC 4.99.1.4), encoded by ECSE_3630. Rhea 24360, 24361; KEGG R02864; MetaNetX MNXR104375.
- [2Fe-1S] desulfurated iron-sulfur cluster + ATP + H2O + SufBCD scaffold complex + SufSE with bound sulfur -> ADP + 5 H+ + Phosphate + SufBCD with bound [2Fe-2S] cluster + SufSE sulfur acceptor complex in the cytosol. SUF [2Fe-2S] regeneration, encoded by ECSE_1806 and ECSE_1805 and ECSE_1804 and ECSE_1802 and ECSE_1803. MetaNetX MNXR104149.
- 4 H+ + SufBCD with bound [2Fe-2S] cluster -> [2Fe-2S] iron-sulfur cluster + SufBCD scaffold complex in the cytosol. SUF [2Fe-2S] Transfer, encoded by ECSE_1807 and ECSE_1806 and ECSE_1805 and ECSE_1804. MetaNetX MNXR104152.
- L-Cysteine + SufSE sulfur acceptor complex -> L-Alanine + SufSE with bound sulfur in the cytosol. SUF Cysteine desulfuration, encoded by ECSE_1802 and ECSE_1803. MetaNetX MNXR104298.
- IscS with bound sulfur + MoaD Protein with bound AMP + NADH -> AMP + IscS sulfur acceptor protein + MoaD Protein with thiocarboxylate + NAD+ in the cytosol. MoaD sulfuration (nadh, assumed), encoded by ECSE_2816 and ECSE_0838. MetaNetX MNXR101682.
- Cyclic pyranopterin monophosphate + Copper + 2 MoaD Protein with thiocarboxylate -> 5 H+ + 2 MoaD Protein with carboxylate + Molybdopterin in the cytosol. Molybdopterin synthase, encoded by ECSE_0838 and ECSE_0839. MetaNetX MNXR143253.
- ATP + H+ + MoaD Protein with carboxylate -> MoaD Protein with bound AMP + Diphosphate in the cytosol. Molybdopterin synthase sulfurylase, encoded by ECSE_0884. MetaNetX MNXR101736.
- ATP + H+ + Molybdopterin -> Adenylated molybdopterin + Diphosphate in the cytosol. Molybdopterin adenylyltransferase (EC 2.7.7.75), encoded by ECSE_0009. Rhea 31333, 31334; KEGG R09726; MetaNetX MNXR101730.
- Molybdenum cofactor + Adenylated molybdopterin -> AMP + Bis-molybdenum cofactor + Copper in the cytosol. Bis-molybdenum cofactor synthase, encoded by ECSE_0885. MetaNetX MNXR138144.
- Bis-molybdenum cofactor + GTP + H+ -> Bis-molybdopterin mono-guanine dinucleotide + Diphosphate in the cytosol. Bis-molybdopterin guanine dinucleotide synthase (single GDP), encoded by ECSE_4138 or (ECSE_4138 and ECSE_4137). MetaNetX MNXR96315.
- Bis-molybdopterin mono-guanine dinucleotide + GTP + H+ -> Bis-molybdopterin guanine dinucleotide + Diphosphate in the cytosol. Bis-molybdopterin guanine dinucleotide synthase, encoded by ECSE_4138 or (ECSE_4138 and ECSE_4137). MetaNetX MNXR96316.
- Adenylated molybdopterin + Tungsten binding cofactor -> AMP + Tungsten bispterin cofactor + Copper in the cytosol. Tungsten bispterin cofactor synthase, encoded by ECSE_0885. MetaNetX MNXR138151.
- Tungsten bispterin cofactor + GTP + H+ -> Tungsten bispterin cofactor mono-guanine dinucleotide + Diphosphate in the cytosol. Tungsten bispterin guanine dinucleotide synthase (single GDP), encoded by ECSE_4138 or (ECSE_4138 and ECSE_4137). MetaNetX MNXR96356.
- Tungsten bispterin cofactor mono-guanine dinucleotide + GTP + H+ -> Tungsten bispterin cofactor guanine dinucleotide + Diphosphate in the cytosol. Tungsten bispterin guanine dinucleotide synthase, encoded by ECSE_4138 or (ECSE_4138 and ECSE_4137). MetaNetX MNXR96357.
- 2 H+ + Molybdate + Adenylated molybdopterin -> AMP + Copper + H2O + Molybdenum cofactor in the cytosol. Molybdenum cofactor synthase, encoded by ECSE_0885. MetaNetX MNXR138626.
- CTP + H+ + Molybdenum cofactor -> Molybdopterin cytosine dinucleotide + Diphosphate in the cytosol. Molybdopterin cytidine dinucleotide synthase, encoded by ECSE_3141. MetaNetX MNXR138625.
- GTP + H+ + Molybdenum cofactor -> Molybdopterin guanine dinucleotide + Diphosphate in the cytosol. Molybdopterin guanine dinucleotide synthase, encoded by ECSE_4138 or (ECSE_4138 and ECSE_4137). MetaNetX MNXR138629.
- 2 H+ + Adenylated molybdopterin + Tungstate -> AMP + Copper + H2O + Tungsten binding cofactor in the cytosol. Tungsten pterin cofactor synthase, encoded by ECSE_0885. MetaNetX MNXR138920.
- ATP + L-Cysteine + 1-deoxy-D-xylulose 5-phosphate + L-Tyrosine -> 4-Hydroxy-benzyl alcohol + 4-Methyl-5-(2-phosphoethyl)-thiazole + L-Alanine + AMP + CO2 + H2O + H+ + Diphosphate in the cytosol. Thiazole phosphate synthesis, encoded by ECSE_2816 and ECSE_4280 and (ECSE_4277 and ECSE_4278) and ECSE_0445 and ECSE_4279. MetaNetX MNXR104858.
- ATP + L-Cysteine + L-Glutamate -> ADP + Gamma-L-Glutamyl-L-cysteine + H+ + Phosphate in the cytosol. Gamma-glutamylcysteine synthetase (EC 6.3.2.2), encoded by ECSE_2941. Rhea 13285, 13287; KEGG R00894; MetaNetX MNXR100074.
- ATP + Gamma-L-Glutamyl-L-cysteine + Glycine -> ADP + Reduced glutathione + H+ + Phosphate in the cytosol. Glutathione synthetase (EC 6.3.2.3), encoded by ECSE_3215. Rhea 13558, 13557; KEGG R00497; MetaNetX MNXR100450.
- Formaldehyde + Reduced glutathione <-> Hydroxymethylglutathione in the cytosol. Formaldehyde glutathione ligase (spontaneous) (EC 4.4.1.22), spontaneous (no gene). Rhea 22488, 22490; KEGG R06982; MetaNetX MNXR99239.
- Hydroxymethylglutathione + NAD+ <-> S-Formylglutathione + H+ + NADH in the cytosol. Formaldehyde dehydrogenase (EC 1.1.1.284), encoded by ECSE_0381. Rhea 19985, 19987; KEGG R06983; MetaNetX MNXR99237.
- S-Formylglutathione + H2O -> Formate + Reduced glutathione + H+ in the cytosol. S-Formylglutathione hydralase (EC 3.1.2.12), encoded by ECSE_2421 or ECSE_0380. Rhea 14963, 14964; KEGG R00527; MetaNetX MNXR104357.
- Oxidized glutathione + H+ + NADPH <-> 2 Reduced glutathione + NADP+ in the cytosol. Glutathione oxidoreductase (EC 1.8.1.7), encoded by ECSE_3765. Rhea 11740, 11743; KEGG R00115; MetaNetX MNXR100098.
- ATP + L-Glutamate + TRNA (Glu) -> AMP + L-Glutamyl-tRNA(Glu) + Diphosphate in the cytosol. Glutamyl-tRNA synthetase (EC 6.1.1.17, 6.1.1.24), encoded by ECSE_2693. KEGG R05578; MetaNetX MNXR100295.
- L-Glutamyl-tRNA(Glu) + H+ + NADPH -> L-Glutamate 1-semialdehyde + NADP+ + TRNA (Glu) in the cytosol. Glutamyl-tRNA reductase (EC 1.2.1.70), encoded by ECSE_1260. KEGG R04109; MetaNetX MNXR100294.
- L-Glutamate 1-semialdehyde <-> 5-Amino-4-oxopentanoate in the cytosol. Glutamate-1-semialdehyde aminotransferase (EC 5.4.3.8), encoded by ECSE_0155. Rhea 14265, 14267; KEGG R02272; MetaNetX MNXR99850.
- 2 5-Amino-4-oxopentanoate -> 2 H2O + H+ + Porphobilinogen in the cytosol. Porphobilinogen synthase (EC 4.2.1.24), encoded by ECSE_0391. Rhea 24064, 24066; KEGG R00036; MetaNetX MNXR103095.
- H2O + 4 Porphobilinogen -> Hydroxymethylbilane + 4 Ammonium in the cytosol. Hydroxymethylbilane synthase (EC 2.5.1.61, 4.3.1.8), encoded by ECSE_4086. Rhea 13187, 13186; KEGG R00084; MetaNetX MNXR100658.
- Hydroxymethylbilane -> H2O + Uroporphyrinogen III in the cytosol. Uroporphyrinogen-III synthase (EC 4.2.1.75), encoded by ECSE_4085. Rhea 18966, 18968; KEGG R03165; MetaNetX MNXR105139.
- 2 S-Adenosyl-L-methionine + Uroporphyrinogen III -> 2 S-Adenosyl-L-homocysteine + Dihydrosirohydrochlorin + H+ in the cytosol. Uroporphyrinogen methyltransferase (EC 2.1.1.107), encoded by ECSE_4084 or ECSE_3630. Rhea 32462, 32461; KEGG R03194; MetaNetX MNXR105137.
- Dihydrosirohydrochlorin + NAD+ -> H+ + NADH + Sirohydrochlorin in the cytosol. Sirohydrochlorin dehydrogenase (NAD) (EC 1.3.1.76), encoded by ECSE_3630. Rhea 15613, 15614; KEGG R03947; MetaNetX MNXR104373.
- Co2+ + Dihydrosirohydrochlorin -> Cobalt-precorrin-2 + 2 H+ in the cytosol. Sirohydrochlorin cobaltochelatase (EC 4.99.1.3), encoded by ECSE_3630. Rhea 26269, 26270; MetaNetX MNXR97796.
- 4 H+ + Uroporphyrinogen III -> 4 CO2 + Coproporphyrinogen III in the cytosol. Uroporphyrinogen decarboxylase (uroporphyrinogen III) (EC 4.1.1.37), encoded by ECSE_4285. Rhea 19868, 19865; KEGG R03197; MetaNetX MNXR105140.
- Coproporphyrinogen III + 2 H+ + O2 -> 2 CO2 + 2 H2O + Protoporphyrinogen IX in the cytosol. Coproporphyrinogen oxidase (O2 required) (EC 1.3.3.3), encoded by ECSE_2726. Rhea 18257, 18258; KEGG R03220; MetaNetX MNXR96880.
- 1.5 O2 + Protoporphyrinogen IX -> 3 H2O + Protoporphyrin in the cytosol. Protoporphyrinogen oxidase (aerobic) (EC 1.3.3.4), encoded by ECSE_4136. MetaNetX MNXR103128.
- 3 Fumarate + Protoporphyrinogen IX -> Protoporphyrin + 3 Succinate in the cytosol. Protoporphyrinogen oxidase (anaerobic) (EC 1.3.3.4), encoded by ECSE_4136. MetaNetX MNXR103130.